probable AGCS sodium/alanine/glycine symporter probable amino acid transporter (PA2252)

Organism: Pseudomonas aeruginosa PAO1
Location: Cytoplasmic Membrane
General function: alanine transport, sodium ion transport
Specific function: alanine:sodium symporter activity